yybP-ykoY regulon
Nostoc sp. PCC 7120, RegPrecise 3

Regulator family: RF00080
Regulog: yybP-ykoY - Cyanobacteria
Regulator type: RNA regulatory element
Size: 1 genes in 1 operons
Method: comparative genomics reconstruction; positions are relative to the first gene's start codon

Regulated operons:
- COG2119. Element: TCTGATAAGAAGGGG... at -201 (score 48.2). Genes: COG2119 (alr1698): Transmembrane protein, COG2119.
